Coenzyme A biosynthesis in Leptothrix cholodnii (strain ATCC 51168 / LMG 8142 / SP-6) (Leptothrix discophora (strain SP-6))

Class: Cofactor biosynthesis

Sub-pathway: CoA from (R)-pantothenate
Step 1 of 5: Type III pantothenate kinase, gene coaX (Lcho_3839), UniProt B1Y6R5, EC 2.7.1.33
  (R)-pantothenate + ATP = (R)-4'-phosphopantothenate + ADP + H(+) [RHEA:16373]
  Cofactors: NH4(+), K(+)
  Location: Cytoplasm
  Evidence for the pathway: by sequence model
